The Cell Wall (Outer Membrane) Porin-2 (PorA2) Family (TC 1.B.163)
============================================================

Transporter Classification Database family. Class 1: Channels/Pores; subclass 1.B: β-Barrel Porins.

The Cell Wall (Outer Membrane) Porin-2 (PorA2) Family This family (DUF3068; pfam11271) includes members of about 375 aas with two very hydrophobic TMSs at the N- and C-termini. The PorA of Corynebacterium amycolatum forms water-filled channels that favor the permeation of cations (Dörner et al. 2009, Soltan Mohammadi et al. 2013). The cell-wall channel is wide and water-filled and has a narrow selectivity for cations (Dörner et al. 2009).